Disease: X-linked intellectual developmental disorder
KEGG disease H00480
Also called: X-linked mental retardation
Category: Mental and behavioural disorder

X-linked intellectual developmental disorder (XLID), formerly known as X-linked mental retardation, is an inherited condition that causes failure to develop cognitive abilities because of mutations in several genes on the X chromosome. XLID is subdivided into syndromic and non-syndromic forms, depending on whether further abnormalities are found on physical examination, laboratory investigation and brain imaging.

[Genes]
(XLID1) IQSEC2 (IQ motif and Sec7 domain ArfGEF 2)
(XLID3) HCFC1 (host cell factor C1)
(XLID9) FTSJ1 (FtsJ RNA 2'-O-methyltransferase 1)
(XLID12) THOC2 (THO complex subunit 2)
(XLID19) RPS6KA3 (ribosomal protein S6 kinase A3)
(XLID21) IL1RAPL1 (interleukin 1 receptor accessory protein like 1)
(XLID29) ARX (aristaless related homeobox)
(XLID30) PAK3 (p21 (RAC1) activated kinase 3)
(XLID41) GDI1 (GDP dissociation inhibitor 1)
(XLID50) SYN1 (synapsin I)
(XLID58) TSPAN7 (tetraspanin 7)
(XLID63) ACSL4 (acyl-CoA synthetase long chain family member 4)
(XLID72) RAB39B (RAB39B, member RAS oncogene family)
(XLID90) DLG3 (discs large MAGUK scaffold protein 3)
(XLID93) BRWD3 (bromodomain and WD repeat domain containing 3)
(XLID96) SYP (synaptophysin)
(XLID97) ZNF711 (zinc finger protein 711)
(XLID98) NEXMIF (neurite extension and migration factor)
(XLID99) USP9X (ubiquitin specific peptidase 9 X-linked)
(XLID100) KIF4A (kinesin family member 4A)
(XLID101) MID2 (midline 2)
(XLID103) KLHL15 (kelch like family member 15)
(XLID104) FRMPD4 (FERM and PDZ domain containing 4)
(XLID105) USP27X (ubiquitin specific peptidase 27 X-linked)
(XLID106) OGT (O-linked N-acetylglucosamine (GlcNAc) transferase)
(XLID107) STEEP1 (STING1 ER exit protein 1)
(XLID108) SLC9A7 (solute carrier family 9 member A7)
(XLID109) AFF2 (ALF transcription elongation factor 2)
(XLID110) FGF13 (fibroblast growth factor 13)
(XLID111) SLITRK2 (SLIT and NTRK like family member 2)
(XLID112) ZMYM3 (zinc finger MYM-type containing 3)
(XLID113) CSTF2 (cleavage stimulation factor subunit 2)
(XLID114) SRPK3 (SRSF protein kinase 3)

[Pathways]
Regulation of actin cytoskeleton (hsa04810)
Ferroptosis (hsa04216)
Glutamatergic synapse (hsa04724)
IGSF CAM signaling (hsa04517)

[Networks]
Chromosome cohesion and segregation (nt06512)
Epigenetic regulation by Polycomb complexes (nt06523)
Ferroptosis (nt06525)
Neuroactive ligand signaling (nt06544)
IgSF CAM signaling (nt06546)
Spliceosome (nt06547)

[Classification]
Human diseases in ICD-11 classification > 06 Mental, behavioural or neurodevelopmental disorders > Neurodevelopmental disorders > 6A00  Disorders of intellectual development
Pathway-based classification of diseases > Replication, repair and transcription > nt06547  Spliceosome
Pathway-based classification of diseases > Replication, repair and transcription > nt06523  Epigenetic regulation by Polycomb complexes
Pathway-based classification of diseases > Signal transduction > nt06544  Neuroactive ligand signaling
Pathway-based classification of diseases > Cellular processes > nt06546  IgSF CAM signaling
Pathway-based classification of diseases > Cellular processes > nt06512  Chromosome cohesion and segregation
Pathway-based classification of diseases > Cellular processes > nt06525  Ferroptosis

[Cross-references]
ICD-11: 6A00
MeSH: D038901
OMIM: 309530 309541 309549 300957 300844 300143 300419 300558 300849 300115 300210 300387 300271 300850 300659 300802 300803 300912 300919 300923 300928 300982 300983 300984 300997 301013 301024 309548 301095 301107 301111 301116 301134

[References]
Renieri A et al. Non-syndromic X-linked mental retardation: from a molecular to a clinical point of view. J Cell Physiol 204:8-20 (2005) doi:10.1002/jcp.20296
Raymond FL. X linked mental retardation: a clinical guide. J Med Genet 43:193-200 (2006) doi:10.1136/jmg.2005.033043
Ropers HH and Hamel BC. X-linked mental retardation. Nat Rev Genet 6:46-57 (2005) doi:10.1038/nrg1501
Shoubridge C et al. Mutations in the guanine nucleotide exchange factor gene IQSEC2 cause nonsyndromic intellectual disability. Nat Genet 42:486-8 (2010) PMID:20473311 [XLID1]
Huang L et al. A noncoding, regulatory mutation implicates HCFC1 in nonsyndromic intellectual disability. Am J Hum Genet 91:694-702 (2012) PMID:23000143 [XLID3]
Freude K et al. Mutations in the FTSJ1 gene coding for a novel S-adenosylmethionine-binding protein cause nonsyndromic X-linked mental retardation. Am J Hum Genet 75:305-9 (2004) PMID:15162322 [XLID9]
Kumar R et al. THOC2 Mutations Implicate mRNA-Export Pathway in X-Linked Intellectual Disability. Am J Hum Genet 97:302-10 (2015) PMID:26166480 [XLID12]
Merienne K et al. A missense mutation in RPS6KA3 (RSK2) responsible for non-specific mental retardation. Nat Genet 22:13-4 (1999) PMID:10319851 [XLID19]
Carrie A et al. A new member of the IL-1 receptor family highly expressed in hippocampus and involved in X-linked mental retardation. Nat Genet 23:25-31 (1999) PMID:10471494 [XLID21]
Bienvenu T et al. ARX, a novel Prd-class-homeobox gene highly expressed in the telencephalon, is mutated in X-linked mental retardation. Hum Mol Genet 11:981-91 (2002) PMID:11971879 [XLID29]
Allen KM et al. PAK3 mutation in nonsyndromic X-linked mental retardation. Nat Genet 20:25-30 (1998) PMID:9731525 [XLID30]
D'Adamo P et al. Mutations in GDI1 are responsible for X-linked non-specific mental retardation. Nat Genet 19:134-9 (1998) PMID:9620768 [XLID41]
Guarnieri FC et al. A novel SYN1 missense mutation in non-syndromic X-linked intellectual disability affects synaptic vesicle life cycle, clustering and mobility. Hum Mol Genet 26:4699-4714 (2017) PMID:28973667 [XLID50]
Zemni R et al. A new gene involved in X-linked mental retardation identified by analysis of an X;2 balanced translocation. Nat Genet 24:167-70 (2000) PMID:10655063 [XLID58]
Meloni I et al. FACL4, encoding fatty acid-CoA ligase 4, is mutated in nonspecific X-linked mental retardation. Nat Genet 30:436-40 (2002) PMID:11889465 [XLID63]
Giannandrea M et al. Mutations in the small GTPase gene RAB39B are responsible for X-linked mental retardation associated with autism, epilepsy, and macrocephaly. Am J Hum Genet 86:185-95 (2010) PMID:20159109 [XLID72]
Tarpey P et al. Mutations in the DLG3 gene cause nonsyndromic X-linked mental retardation. Am J Hum Genet 75:318-24 (2004) PMID:15185169 [XLID90]
Field M et al. Mutations in the BRWD3 gene cause X-linked mental retardation associated with macrocephaly. Am J Hum Genet 81:367-74 (2007) PMID:17668385 [XLID93]
Tarpey PS et al. A systematic, large-scale resequencing screen of X-chromosome coding exons in mental retardation. Nat Genet 41:535-43 (2009) PMID:19377476 [XLID96 XLID97]
Van Maldergem L et al. Loss of function of KIAA2022 causes mild to severe intellectual disability with an autism spectrum disorder and impairs neurite outgrowth. Hum Mol Genet 22:3306-14 (2013) PMID:23615299 [XLID98]
Homan CC et al. Mutations in USP9X are associated with X-linked intellectual disability and disrupt neuronal cell migration and growth. Am J Hum Genet 94:470-8 (2014) PMID:24607389 [XLID99]
Willemsen MH et al. Involvement of the kinesin family members KIF4A and KIF5C in intellectual disability and synaptic function. J Med Genet 51:487-94 (2014) PMID:24812067 [XLID100]
Geetha TS et al. Targeted deep resequencing identifies MID2 mutation for X-linked intellectual disability with varied disease severity in a large kindred from India. Hum Mutat 35:41-4 (2014) PMID:24115387 [XLID101]
Mignon-Ravix C et al. Intragenic rearrangements in X-linked intellectual deficiency: results of a-CGH in a series of 54 patients and identification of TRPC5 and KLHL15 as potential XLID genes. Am J Med Genet A 164A:1991-7 (2014) PMID:24817631 [XLID103]
Hu H et al. X-exome sequencing of 405 unresolved families identifies seven novel intellectual disability genes. Mol Psychiatry 21:133-48 (2016) PMID:25644381 [XLID104 XLID105]
Vaidyanathan K et al. Identification and characterization of a missense mutation in the O-linked beta-N-acetylglucosamine (O-GlcNAc) transferase gene that segregates with X-linked intellectual disability. J Biol Chem 292:8948-8963 (2017) PMID:28302723 [XLID106]
Verkerk AJMH et al. CXorf56, a dendritic neuronal protein, identified as a new candidate gene for X-linked intellectual disability. Eur J Hum Genet 26:552-560 (2018) PMID:29374277 [XLID107]
Khayat W et al. A recurrent missense variant in SLC9A7 causes nonsyndromic X-linked intellectual disability with alteration of Golgi acidification and aberrant glycosylation. Hum Mol Genet 28:598-614 (2019) PMID:30335141 [XLID108]
Stettner GM et al. Familial intellectual disability and autistic behavior caused by a small FMR2 gene deletion. Am J Med Genet A 155A:2003-7 (2011) PMID:21739600 [XLID109]
Pan X et al. 5'-UTR SNP of FGF13 causes translational defect and intellectual disability. Elife 10:63021 (2021) PMID:34184986 [XLID110]
El Chehadeh S et al. SLITRK2 variants associated with neurodevelopmental disorders impair excitatory synaptic function and cognition in mice. Nat Commun 13:4112 (2022) PMID:35840571 [XLID111]
Philips AK et al. X-exome sequencing in Finnish families with intellectual disability--four novel mutations and two novel syndromic phenotypes. Orphanet J Rare Dis 9:49 (2014) PMID:24721225 [XLID112]
Grozdanov PN et al. A missense mutation in the CSTF2 gene that impairs the function of the RNA recognition motif and causes defects in 3' end processing is associated with  intellectual disability in humans. Nucleic Acids Res 48:9804-9821 (2020) PMID:32816001 [XLID113]
Roychaudhury A et al. SRPK3 Is Essential for Cognitive and Ocular Development in Humans and Zebrafish, Explaining X-Linked Intellectual Disability. Ann Neurol 96:914-931 (2024) PMID:39073169 [XLID114]
